MNXR162814: Triacylglycerol acylhydrolase (20:5(5Z,8Z,11Z,14Z,17Z)/20:5(5Z,8Z,11Z,14Z,17Z)/22:6(4Z,7Z,10Z,13Z,16Z,19Z))

Reaction: 1,2-Diacyl-sn-glycerol(20:5(5Z,8Z,11Z,14Z,17Z)/20:5(5Z,8Z,11Z,14Z,17Z)) (MNXM1091561) + (4Z,7Z,10Z,13Z,16Z,19Z)-docosahexaenoate (MNXM7161) = Triacylglycerol (20:5(5Z,8Z,11Z,14Z,17Z)/20:5(5Z,8Z,11Z,14Z,17Z)/22:6(4Z,7Z,10Z,13Z,16Z,19Z)) (MNXM1094233) + H2O (WATER)
Not balanced or not checked.
Compounds:
- 1,2-Diacyl-sn-glycerol(20:5(5Z,8Z,11Z,14Z,17Z)/20:5(5Z,8Z,11Z,14Z,17Z)) (MNXM1091561; biggM:12dgr205n3)
- (4Z,7Z,10Z,13Z,16Z,19Z)-docosahexaenoate (MNXM7161; chebi:77016), C22H31O2, charge -1, SMILES CC/C=C\C/C=C\C/C=C\C/C=C\C/C=C\C/C=C\CCC(=O)[O-]
- Triacylglycerol (20:5(5Z,8Z,11Z,14Z,17Z)/20:5(5Z,8Z,11Z,14Z,17Z)/22:6(4Z,7Z,10Z,13Z,16Z,19Z)) (MNXM1094233; biggM:tag205n3205n3226n3)
- H2O (WATER; mnx:WATER), H2O, charge 0, SMILES [H]O[H]

The same reaction in each source database:
- BiGG TAGAH_EPA_EPA_DHA_c (Triacylglycerol acylhydrolase (20:5(5Z,8Z,11Z,14Z,17Z)/20:5(5Z,8Z,11Z,14Z,17Z)/22:6(4Z,7Z,10Z,13Z,16Z,19Z))): H+ + Cervonic acid, C22:6 n-3 + 1,2-Diacyl-sn-glycerol(20:5(5Z,8Z,11Z,14Z,17Z)/20:5(5Z,8Z,11Z,14Z,17Z)) = H2O H2O + Triacylglycerol (20:5(5Z,8Z,11Z,14Z,17Z)/20:5(5Z,8Z,11Z,14Z,17Z)/22:6(4Z,7Z,10Z,13Z,16Z,19Z))
